Organism: Homo sapiens

Regulation collected from pathway and interaction resources:
MPZL3 (Myelin protein zero-like protein 3) acts on [this gene product] [Cellinker, Lit-BM-17, Wojtowicz2020; PMID 32822567, 21982860]
MFAP3L (Microfibrillar-associated protein 3-like) acts on [this gene product] [Cellinker, Wojtowicz2020; PMID 32822567]
E2F4 (Transcription factor E2F4) regulates transcription of [this gene product] [HTRIdb; PMID 17531812]
FOXP3 (Forkhead box protein P3) regulates transcription of [this gene product] [HTRIdb; PMID 20554955]

Intercellular roles and location: adhesion, cell adhesion, cell surface, extracellular, intracellular, plasma membrane, plasma membrane transmembrane, transmembrane, transmembrane predicted

Target: MPZL2
Identifier: O60487
Protein name: Myelin protein zero-like protein 2